Signaling by FGFR

Organism: Homo sapiens
Source: Reactome R-HSA-190236; GO: fibroblast growth factor receptor signaling pathway (GO:0008543)

The 22 members of the fibroblast growth factor (FGF) family of growth factors mediate their cellular responses by binding to and activating the different isoforms encoded by the four receptor tyrosine kinases (RTKs) designated FGFR1, FGFR2, FGFR3 and FGFR4. These receptors are key regulators of several developmental processes in which cell fate and differentiation to various tissue lineages are determined. Unlike other growth factors, FGFs act in concert with heparin or heparan sulfate proteoglycan (HSPG) to activate FGFRs and to induce the pleiotropic responses that lead to the variety of cellular responses induced by this large family of growth factors. An alternative, FGF-independent, source of FGFR activation originates from the interaction with cell adhesion molecules, typically in the context of interactions on neural cell membranes and is crucial for neuronal survival and development.
Upon ligand binding, receptor dimers are formed and their intrinsic tyrosine kinase is activated causing phosphorylation of multiple tyrosine residues on the receptors. These then serve as docking sites for the recruitment of SH2 (src homology-2) or PTB (phosphotyrosine binding) domains of adaptors, docking proteins or signaling enzymes. Signaling complexes are assembled and recruited to the active receptors resulting in a cascade of phosphorylation events.
This leads to stimulation of intracellular signaling pathways that control cell proliferation, cell differentiation, cell migration, cell survival and cell shape, depending on the cell type or stage of maturation.
Evidence (PubMed): 15863030, 7917292, 19247306, 20602996, 12080084, 15863038, 16597617, 15567848

Part of: Signaling by Receptor Tyrosine Kinases
Contains the pathways:
- Signaling by FGFR2
- Signaling by FGFR4
- Signaling by FGFR3
- Signaling by FGFR1

Members (sub-pathways included) (91): ANOS1, BRAF, CBL, ESRP1, ESRP2, FGF1, FGF10, FGF16, FGF17, FGF18, FGF19, FGF2, FGF20, FGF22, FGF23, FGF3, FGF4, FGF5, FGF6, FGF7, FGF8, FGF9, FGFBP1, FGFBP2, FGFBP3, FGFR1, FGFR2, FGFR2b, FGFR2c, FGFR3, FGFR4, FGFRL1, FLRT1, FLRT2, FLRT3, FRS2, FRS3, GAB1, GALNT3, GIPC1, GRB2, GTF2F1, GTF2F2, HNRNPA1, HNRNPF, HNRNPH1, HNRNPM, HRAS, KL, KLB, KRAS, MAPK1, MAPK3, MKNK1, NCBP1, NCBP2, NRAS, PIK3CA, PIK3R1, PLCG1, POLR2A, POLR2B, POLR2C, POLR2D, POLR2E, POLR2F, POLR2G, POLR2H, POLR2I, POLR2J, POLR2K, POLR2L, PPP2CA, PPP2CB, PPP2R1A, PTBP1, PTPN11, RBFOX2, RPS27A, SHC1, SOS1, SPRED1, SPRED2, SPRY2, SRC, TGFBR3, TIA1, TIAL1, UBA52, UBB, UBC